Dual specificity mitogen-activated protein kinase kinase 1 (MAP2K1, UniProt Q02750)

Organism: Homo sapiens
EC: 2.7.12.2

Reactions it takes part in
RAF proto-oncogene serine/threonine-protein kinase without zinc + Dual specificity mitogen-activated protein kinase kinase 1 => Dual specificity mitogen-activated protein kinase kinase 1
Dual specificity mitogen-activated protein kinase kinase 1 + Mitogen-activated protein kinase 3 => Mitogen-activated protein kinase 3
RAF proto-oncogene serine/threonine-protein kinase without zinc => Dual specificity mitogen-activated protein kinase kinase 1 + Dual specificity mitogen-activated protein kinase kinase 2
Dual specificity mitogen-activated protein kinase kinase 1 => ERK1, ERK2
Dual specificity mitogen-activated protein kinase kinase 1 + CDK5-CDK5R1 complex + Phosphate => Dual specificity mitogen-activated protein kinase kinase 1 (MAP2K1) with phosphate

Regulation
RAF proto-oncogene serine/threonine-protein kinases activates (+) Dual specificity mitogen-activated protein kinase kinase 1
Dual specificity mitogen-activated protein kinase kinase 1 activates (+) Mitogen-activated protein kinase
RAF proto-oncogene serine/threonine-protein kinase without zinc activates (+) Dual specificity mitogen-activated protein kinase kinase 1
Mitogen-activated protein kinase kinase kinase 1 without Magnesium activates (+) Dual specificity mitogen-activated protein kinase kinase 1
Dual specificity mitogen-activated protein kinase kinase 1 activates (+) Mitogen-activated protein kinase 3
[RAF proto-oncogene serine/threonine-protein kinase:Phosphate] activates (+) [Dual specificity mitogen-activated protein kinase kinase 1:Phosphate]
[Dual specificity mitogen-activated protein kinase kinase 1:Phosphate] activates (+) [Phosphate:Mitogen-activated protein kinase 1]
RAF proto-oncogene serine/threonine-protein kinase activates (+) Dual specificity mitogen-activated protein kinase kinase 1
Dual specificity mitogen-activated protein kinase kinase 1 activates (+) ERK1, ERK2

Function
Dual specificity protein kinase which acts as an essential component of the MAP kinase signal transduction pathway. Binding of extracellular ligands such as growth factors, cytokines and hormones to their cell-surface receptors activates RAS and this initiates RAF1 activation. RAF1 then further activates the dual-specificity protein kinases MAP2K1/MEK1 and MAP2K2/MEK2. Both MAP2K1/MEK1 and MAP2K2/MEK2 function specifically in the MAPK/ERK cascade, and catalyze the concomitant phosphorylation of a threonine and a tyrosine residue in a Thr-Glu-Tyr sequence located in the extracellular signal-regulated kinases MAPK3/ERK1 and MAPK1/ERK2, leading to their activation and further transduction of the signal within the MAPK/ERK cascade. Depending on the cellular context, this pathway mediates diverse biological functions such as cell growth, adhesion, survival and differentiation, predominantly through the regulation of transcription, metabolism and cytoskeletal rearrangements. One target of the MAPK/ERK cascade is peroxisome proliferator-activated receptor gamma (PPARG), a nuclear receptor that promotes differentiation and apoptosis. MAP2K1/MEK1 has been shown to export PPARG from the nucleus. The MAPK/ERK cascade is also involved in the regulation of endosomal dynamics, including lysosome processing and endosome cycling through the perinuclear recycling compartment (PNRC), as well as in the fragmentation of the Golgi apparatus during mitosis.